MNXR184702: 2-hexaprenyl-6-nethoxyaminobenzene hydroxylase

Reaction: 2-all trans-hexaprenyl-6-methoxyaminophenol (MNXM147371) + NADP(+) (MNXM5) + H2O (WATER) = 2-all trans-hexaprenyl-6-methoxyaminobenzene (MNXM147724) + H(+) (MNXM1) + O2 (MNXM735438) + NADPH (MNXM738702)
Mass and charge balanced.
Compounds:
- 2-all trans-hexaprenyl-6-methoxyaminophenol (MNXM147371; metacycM:CPD-15194), C37H57NO2, charge 0, SMILES COC1=C(N)C(C/C=C(\C)CC/C=C(\C)CC/C=C(\C)CC/C=C(\C)CC/C=C(\C)CCC=C(C)C)=CC(O)=C1
- NADP(+) (MNXM5; chebi:58349), C21H25N7O17P3, charge -3, SMILES NC(=O)C1=CC=C[N+]([C@@H]2O[C@H](COP(=O)([O-])OP(=O)([O-])OC[C@H]3O[C@@H](N4C=NC5=C4N=CN=C5N)[C@H](OP(=O)([O-])[O-])[C@@H]3O)[C@@H](O)[C@H]2O)=C1
- H2O (WATER; mnx:WATER), H2O, charge 0, SMILES [H]O[H]
- 2-all trans-hexaprenyl-6-methoxyaminobenzene (MNXM147724; metacycM:CPD-15193), C37H57NO, charge 0, SMILES COC1=CC=CC(C/C=C(\C)CC/C=C(\C)CC/C=C(\C)CC/C=C(\C)CC/C=C(\C)CCC=C(C)C)=C1N
- H(+) (MNXM1; mnx:PROTON), H, charge 1, SMILES [H+]
- O2 (MNXM735438; chebi:15379), O2, charge 0, SMILES O=O
- NADPH (MNXM738702; chebi:57783), C21H26N7O17P3, charge -4, SMILES NC(=O)C1=CN([C@@H]2O[C@H](COP(=O)([O-])OP(=O)([O-])OC[C@H]3O[C@@H](N4C=NC5=C4N=CN=C5N)[C@H](OP(=O)([O-])[O-])[C@@H]3O)[C@@H](O)[C@H]2O)C=CC1

The same reaction in each source database:
- ModelSEED rxn42605 (2-hexaprenyl-6-nethoxyaminobenzene hydroxylase): NADPH + O2 + H+ + 2-hexaprenyl-6-methoxyaminobenzene = H2O + NADP + 2-demethyl-4-amino-demethoxy-Q6H2
